Pathway figure: MAPK pathway signaling in malignant melanoma leads to phosphorylation and activation of RAS, RAF, MEK, and ERK, a process that ultimately regulates the cell cycle, differentiation, and apoptosis
Paper: Latest Advances in Chemotherapeutic, Targeted and Immune Approaches in the Treatment of Metastatic Melanoma. Darshil J. Shah, et al. Mayo Clin Proc. ;89(4):504-519. PMC4034544, F1

Caption: MAPK pathway signaling in malignant melanoma leads to phosphorylation and activation of RAS, RAF, MEK, and ERK, a process that ultimately regulates the cell cycle, differentiation, and apoptosis. Mutated BRAF, which is 500-fold activated, stimulates constitutive signaling, proliferation, and survival, making it an excellent target for vemurafenib and dabrafenib. Trametinib inhibits MEK, situated downstream. MAPK = mitogen-activated protein kinase
